Pathway figure: Systematic Pharmacology Reveals the Antioxidative Stress and Anti-Inflammatory Mechanisms of Resveratrol Intervention in Myocardial Ischemia-Reperfusion Injury
Paper: Systematic Pharmacology Reveals the Antioxidative Stress and Anti-Inflammatory Mechanisms of Resveratrol Intervention in Myocardial Ischemia-Reperfusion Injury. Zuzhong Xing, et al. Evid Based Complement Alternat Med. 2021;2021:5515396. PMC8163539, F4
Candidate Homo sapiens genes, from OCR of the figure and alias matching: RAC1, TIRAP, MYD88, PDC, MIP, CD40, TODL, TAL1

Caption: Toll-like receptor signaling pathway adapted from KEGG (ID: hsa04620) (MIRI gene is marked in pink, and the resveratrol target is marked in yellow).
